# m7GpppX diphosphatase (gene DCPS, UniProt Q96C86, HMDBP11654, locus 11q24.2); also called DCS-1, Decapping scavenger enzyme, Hint-related 7meGMP-directed hydrolase, Histidine triad nucleotide-binding protein 5, Histidine triad protein member 5, Scavenger mRNA-decapping enzyme DcpS, HINT-5

Organism: Homo sapiens
EC: 3.6.1.59
Specific function: Decapping scavenger enzyme that catalyzes the cleavage of a residual cap structure following the degradation of mRNAs by the 3'->5' exosome-mediated mRNA decay pathway. Hydrolyzes cap analog structures like 7-methylguanosine nucleoside triphosphate (m7GpppG) with up to 10 nucleotide substrates (small capped oligoribonucleotides) and specifically releases 5'-phosphorylated RNA fragments and 7-methylguanosine monophosphate (m7GMP). Cleaves cap analog structures like tri-methyl guanosine nucleoside triphosphate (m3(2,2,7)GpppG) with very poor efficiency. Does not hydrolyze unmethylated cap analog (GpppG) and shows no decapping activity on intact m7GpppG-capped mRNA molecules longer than 25 nucleotides. Does not hydrolyze 7-methylguanosine diphosphate (m7GDP) to m7GMP (PubMed:22985415). May also play a role in the 5'->3 mRNA decay pathway; m7GDP, the downstream product released by the 5'->3' mRNA mediated decapping activity, may be also converted by DCPS to m7GMP (PubMed:14523240). Binds to m7GpppG and strongly to m7GDP. Plays a role in first intron splicing of pre-mRNAs. Inhibits activation-induced cell death.
Domains: DcpS (PF05652)

## Reactions
M(7)G5'ppp5'N(3'ppp5'N)(n) + Water = 7-Methylguanosine 5'-phosphate + pp5'N(3'ppp5'N)(n) (experimental data)

## Pathways
RNA degradation (map03018)

## Associated metabolites
Water; 7-Methylguanosine 5'-phosphate; 7-Methylguanosine 5'-diphosphate; Phosphate

## Gene Ontology
Biological process: negative regulation of programmed cell death; mRNA cis splicing, via spliceosome; deadenylation-dependent decapping of nuclear-transcribed mRNA; cellular response to menadione; exonucleolytic nuclear-transcribed mRNA catabolic process involved in deadenylation-dependent decay
Cellular component: cytosol; nucleus; mitochondrion
Molecular function: m7G(5')pppN diphosphatase activity; RNA 7-methylguanosine cap binding